atranorin biosynthesis (MetaCyc pathway; reactions matched in BKMS-react)

1. S-adenosyl-L-methionine + 4-O-demethylbarbatate = S-adenosyl-L-homocysteine + proatranorin I
   enzyme:  (EC 2.1.1)
   note: natural substrates
   ids: MetaCyc RXN-22753
2. acetyl-CoA + malonyl-CoA + S-adenosyl-L-methionine + H+ = 4-O-demethylbarbatate + coenzyme A + CO2 + S-adenosyl-L-homocysteine + H2O
   enzyme:  (EC 2.3.1.M106)
   note: natural substrates
   ids: MetaCyc RXN-22755
3. S-adenosyl-L-methionine + proatranorin III = S-adenosyl-L-homocysteine + atranorin
   enzyme:  (EC 2.1.1)
   note: natural substrates
   ids: MetaCyc RXN-22766
4. proatranorin I + dioxygen + reduced [NADPH-hemoprotein reductase] = proatranorin IV + H2O + oxidized [NADPH-hemoprotein reductase]
   enzyme:  (EC 1.14.14)
   note: natural substrates, generic, protein
   ids: MetaCyc RXN-22757
5. 4-O-demethylbarbatate + dioxygen + reduced [NADPH-hemoprotein reductase] = proatranorin II + H2O + oxidized [NADPH-hemoprotein reductase]
   enzyme:  (EC 1.14.14)
   note: natural substrates, generic, protein
   ids: MetaCyc RXN-22763
6. proatranorin IV + dioxygen + reduced [NADPH-hemoprotein reductase] = atranorin + H2O + oxidized [NADPH-hemoprotein reductase]
   enzyme:  (EC 1.14.14)
   note: natural substrates, generic, protein
   ids: MetaCyc RXN-22767
7. proatranorin II + dioxygen + reduced [NADPH-hemoprotein reductase] = proatranorin III + H2O + oxidized [NADPH-hemoprotein reductase]
   enzyme:  (EC 1.14.14)
   note: natural substrates, generic, protein
   ids: MetaCyc RXN-22768
Gene names in square brackets are Swiss-Prot proteins with that EC number.